Curated chemical-gene interactions, Comparative Toxicogenomics Database
Organism: organism not stated

The compound binds to protein:
- CACNA2D1 (PMID 15693013)

Compound: PD-0200347 (MeSH C497431)
